# References for The Carnocyclin A (Carnocyclin) Family (TC 1.C.90)

Gong X., Martin-Visscher LA., Nahirney D., Vederas JC. and Duszyk M. (2009). The circular bacteriocin, carnocyclin A, forms anion-selective channels in lipid bilayers. Biochim Biophys Acta. 1788(9):1797-803.
Martin-Visscher, L.A., M.J. van Belkum, S. Garneau-Tsodikova, R.M. Whittal, J. Zheng, L.M. McMullen, and J.C. Vederas. (2008). Isolation and characterization of carnocyclin a, a novel circular bacteriocin produced by Carnobacterium maltaromaticum UAL307. Appl. Environ. Microbiol. 74: 4756-4763.
Martin-Visscher, L.A., X. Gong, M. Duszyk, and J.C. Vederas. (2009). The three-dimensional structure of carnocyclin A reveals that many circular bacteriocins share a common structural motif. J. Biol. Chem. 284: 28674-28681.
Treberg, J.R., C.L. Quinlan, and M.D. Brand. (2011). Evidence for two sites of superoxide production by mitochondrial NADH-ubiquinone oxidoreductase (complex I). J. Biol. Chem. 286: 27103-27110.
van Belkum, M.J., L.A. Martin-Visscher, and J.C. Vederas. (2011). Structure and genetics of circular bacteriocins. Trends Microbiol. 19: 411-418.